# S-adenosylhomocysteine deaminase
EC 3.5.4.28
Class: Hydrolases > Acting on carbon-nitrogen bonds, other than peptide bonds > In cyclic amidines
Systematic name: S-adenosyl-L-homocysteine aminohydrolase
Also called: adenosylhomocysteine deaminase

[Reaction]
- S-adenosyl-L-homocysteine + H2O = S-inosyl-L-homocysteine + NH3

[Reactions in KEGG]
- S-Adenosyl-L-homocysteine + H2O <=> S-Inosyl-L-homocysteine + Ammonia (R00193)

[Substrates]
- S-adenosyl-L-homocysteine; H2O

[Products]
- S-inosyl-L-homocysteine; NH3

[Pathways]
- Cysteine and methionine metabolism (map00270)
- Metabolic pathways (map01100)

[Orthologs]
- 5-methylthioadenosine/S-adenosylhomocysteine deaminase (mtaD, K12960)

[History]
- EC 3.5.4.28 created 1992

[References]
- Zulty JJ and Speedie MK. Purification and characterization of S-adenosylhomocysteine deaminase from streptonigrin-producing Streptomyces flocculus. J Bacteriol 171:6840-4 (1989) PMID:2592350
